enviPath rule bt0050-2173: Epoxide > Glycol

SMIRKS Representation
[H][#6:1]-1-[#6:2]-[#8:4]-1>>[#8]-[#6:1]-[#6:2]-[#8:4]
Reactant SMARTS
[H][#6:1]-1-[#6:2]-[#8:4]-1
Reactant Filter SMARTS
Product SMARTS
[#8]-[#6:1]-[#6:2]-[#8:4]
Product Filter SMARTS
Included in Composite Rules
bt0050
Scenarios
Reactions
Eawag BBD reaction r0057 Eawag BBD reaction r0059 Eawag BBD reaction r0063 Eawag BBD reaction r0594 Eawag BBD reaction r0704
Pathways
1,2,3-Tribromopropane 1,3-Dichloro-2-propanol Acetylene
